Pathway figure: Simplified illustration of the mechanism of checkpoint inhibitor modulation of the immune response to cancer cells
Paper: Endocrine complications of immunotherapies: a review. Rosie Hattersley, et al. Clin Med (Lond). 2021 Mar;21(2):e212-e222. PMC8002767, F1
Possible Homo sapiens genes, matched automatically to the figure's text: PDCD1, CTLA4, CD274, CD80, CD28

Caption: Simplified illustration of the mechanism of checkpoint inhibitor modulation of the immune response to cancer cells. a) Normal physiological state. In the unaltered physiological state, detection of cancer cell antigens, either via antigen-presenting cells or cancer cells themselves, causes T-cell activation. Pictured are two physiological mechanisms that reduce exaggerated immune response, but also immunosurveillance and therefore elimination of cancer cells. (1) CTLA-4 outcompetes CD-28 to bind to CD-80. Instead of further activation by CD-28, CTLA-4 sends inhibitory signals to deactivate T-cells. (2) Binding of PD-L-1 on the cancer cell or antigen-presenting cell to PD-1 on a T-cell activates inhibitory signals to immune response and encourages apoptosis of immune cells. b) State with checkpoint inhibitor therapy. Checkpoint inhibitor therapy acts on both mechanisms via three targets. (1) Anti-CTLA-4 mAb binds to CTLA-4, resulting in subsequent promotion of T-cell activation and survival by the CD-28 pathway. (2) Anti-PD-1 mAb binds to PD-1 on T-cells, preventing a negative feedback pathway. (3) Anti-PD-L-1 mAb binds to PD-L-1 on cancer cells, preventing the same negative feedback. CTLA-4 = cytotoxic T-lymphocyte antigen 4; mAb = monoclonal antibody; PD-1 = protein death 1; PD-L-1 = protein death ligand 1.
